Regulated entity: SNAP29
Type: protein
Organism: Homo sapiens
Identifier: O95721
Protein name: Synaptosomal-associated protein 29

Curated causal relations that act on it:
1. NEK3 (Serine/threonine-protein kinase Nek3) up-regulates the activity of SNAP29 by phosphorylation at Ser105 (MDQDLKIsQKHINSI).
  Evidence (PMID 29454964; Homo sapiens, HEK-293 cell): In the present study, we show that NEK3 (NIMA-never in mitosis gene A-related kinase 3)-mediated serine 105 (S105) phosphorylation of SNAP29 directs its membrane association, without which cells present defective focal adhesion formation, impaired Golgi structure and attenuated cellular recycling. Our results highlight the importance of NEK3-mediated S105 phosphorylation of SNAP29 for its membrane localization and for membrane fusion dependent processes.